MNXR187408: reaction in the MetaNetX namespace

Reaction: a reduced two electron carrier (MNXM36) + (2E,6E,10E,14E,18E)-lycopapentaene (MNXM818728) = (2E,10E,14E,18E)-lycopatetraene (MNXM818727) + Acceptor (MNXM8975)
Not balanced or not checked.

The same reaction in each source database:
- MetaCyc RXN-19162: (2E,6E,10E,14E,18E)-lycopapentaene + a reduced two electron carrier => (2E,10E,14E,18E)-lycopatetraene + an oxidized electron carrier
- ModelSEED rxn47379: Donor-H2 + (2E,6E,10E,14E,18E)-lycopapentaene = Acceptor + (2E,10E,14E,18E)-lycopatetraene
